Subunit: SMARCC1
Organism: Homo sapiens

Complexes listed under this subunit:
SMARCC1 x2 [PDB; PDB:6yxo, PDB:6yxp]